# C1c-C4a:C3b+N1a+*-*+*+O4a:C1a-C1a
KEGG reaction class RC02305 (atom-type changes at the reaction centre, the different atoms and the matched atoms)

Substrate-product pairs
  Acetaldehyde / alpha-Aminopropiononitrile

Reactions
  Hydrogen cyanide + Acetaldehyde + Ammonia <=> alpha-Aminopropiononitrile + H2O (R01410)
